MNXR167864: reaction in the MetaNetX namespace

Reaction: 1-hexadecanoylglycerone 3-phosphate + a long-chain fatty acid = hexadecanoate + a 1-acylglycerone 3-phosphate
Not balanced or not checked.
Compounds:
- 1-hexadecanoylglycerone 3-phosphate (MNXM1061; chebi:58303), C19H35O7P, charge -2, SMILES CCCCCCCCCCCCCCCC(=O)OCC(=O)COP(=O)([O-])[O-]
- a long-chain fatty acid (MNXM726856; chebi:57560), CO2*, charge -1, SMILES [*]C(=O)[O-]
- hexadecanoate (MNXM108; chebi:7896), C16H31O2, charge -1, SMILES CCCCCCCCCCCCCCCC(=O)[O-]
- a 1-acylglycerone 3-phosphate (MNXM731566; chebi:57534), C4H4O7P*, charge -2, SMILES [*]C(=O)OCC(=O)COP(=O)([O-])[O-]

The same reaction in each source database:
- Rhea 40727: 1-hexadecanoylglycerone 3-phosphate + a long-chain fatty acid = a 1-acylglycerone 3-phosphate + hexadecanoate
